Organism: Staphylococcus haemolyticus (strain JCSC1435)

Sub-pathway: GMP from XMP (L-Gln route)
Step 1 of 1: GMP synthase [glutamine-hydrolyzing], gene guaA (SH2582), UniProt Q4L386, EC 6.3.5.2
  XMP + L-glutamine + ATP + H2O = GMP + L-glutamate + AMP + diphosphate + 2 H(+) [RHEA:11680]
  Evidence for the pathway: by sequence model

Pathway: GMP biosynthesis (purine metabolism) in Staphylococcus haemolyticus (strain JCSC1435).
